Organism: Homo sapiens

Receptors in cell-cell communication lists:
- LRP2 (Low-density lipoprotein receptor-related protein 2): listed by CellTalkDB, Cellinker (via LIANA), ConnectomeDB2025, LIANA consensus, LRdb, NicheNet v2, OmniPath ligrecextra, Ramilowski 2015, connectomeDB2020, iTALK; secreted ligand; inferred from the human pair; literature supported; PMID 32196115, 10073957, 16713569
- ITGAM (Integrin alpha-M): listed by CellTalkDB, ConnectomeDB2025, LIANA consensus, LRdb, NicheNet v2, OmniPath ligrecextra, Ramilowski 2015, iTALK; putative; PMID 16403785
- ITGB2 (Integrin beta-2): listed by CellTalkDB, ConnectomeDB2025, LIANA consensus, LRdb, NicheNet v2, OmniPath ligrecextra, Ramilowski 2015, iTALK; putative; PMID 16403785
- TREM2 (Triggering receptor expressed on myeloid cells 2): listed by Cellinker (via LIANA), ConnectomeDB2025, LIANA consensus, NicheNet v2; PMID 27477018
- LPAR1 (Lysophosphatidic acid receptor 1): listed by CellTalkDB, LIANA consensus, NicheNet v2; PMID 25849892
- LPAR2 (Lysophosphatidic acid receptor 2): listed by CellTalkDB, LIANA consensus, NicheNet v2; PMID 25849892
- LPAR3 (Lysophosphatidic acid receptor 3): listed by CellTalkDB, LIANA consensus, NicheNet v2; PMID 25849892
- LPAR4 (Lysophosphatidic acid receptor 4): listed by CellTalkDB, LIANA consensus, NicheNet v2; PMID 25849892

Ligand: LPA
Protein name: Apolipoprotein(a)